SynGO synapse annotation of Ghrl
Organism: Mus musculus
Type: Gene Ontology causal activity model
Rationale: Figure 2i: "Electron micrograph showing ghrelin immunoreactivity in dense-cored vesicles of an axon terminal." Figure 2j: "Electron micrograph showing a symmetrical synaptic membrane specialization (black arrows) between a ghrelin-immunolabeled axon terminal (25 nm immunogold in dense-cored vesicles) and an unlabeled dendrite." Figure 2k: "Electron microscopy revealed direct appositions between ghrelin (immuno peroxidase in dense-cored vesicles) and NPY-producing presynaptic terminals (25 nm immunogold in dense-cored vesicles).". Experimental description: Imaging in Figure 2 was performed in mice. Antibody source is not mentioned, but its specificity was validated using a knockout mouse (Figure 2d).
Gene products: Ghrl

Annotated activities:
1. activity of Ghrl [electron microscopy, immunodetection assay: PMID 12597862]
   occurs in: neuronal dense core vesicle lumen (part of hypothalamus) [PMID 12597862]